Ferroptosis and epilepsy: bidirectional pathogenic links and therapeutic implications
Ferroptosis and epilepsy: bidirectional pathogenic links and therapeutic implications. Jing Xu, et al. Front Neurol. 2025;16(NA). PMC12344419, F2

The System Xc- and GPX4 pathway: The conversion of cytoplasmic cysteine to glutathione (GSH) for tripeptide synthesis primarily occurs through the process ocess of glutamate-cysteine exchange, which involves a two-step enzymatic reaction: (1) Glutamic acid cysteine transaminase (GCL), also known as y-glutamyl cysteine synthetase (y-GCS); (2) Glutathione synthetase (GS). The major regulators of iron ptosis include GPX4, GSH, and System Xc-

Possible Homo sapiens genes, matched automatically to the figure's text: GPX4, SLC1A5, GLS, SLC3A2, GSR
Possible Mus musculus genes, matched automatically to the figure's text: Gpx4, Slc1a5, Gls, Slc3a2, gs, Gs, Gsr
